SynGO synapse annotation of Arfgef2
GO-CAM causal activity model. Organism: Rattus norvegicus.
Rationale: Fig.8: "Synaptic distribution of BI G 2 in neurons by EM immunocyto-chemistry" - "Pre-embedding EM immunoperoxidase labelingwith anti-BIG2 shows immunolabeling at the postsynaptic density(arrows) and dendritic cytoplasm of an asymmetric type I synapse on adendritic spine (a) and of a symmetric type II synapse on a dendriticshaft (b)" - "Double labe-ling experiments show that BIG2 immunolabeling (arrows , 12 nmdiameter gold particles in f and 18 nm in g and h) is also localizedpresynaptically at GABAergic synapses identified not only by thesymmetric synapse morphology but also by the presence of GABA inthe presynaptic terminal (f, arrowheads, 18 nm gold particles) orGABAARs in the postsynaptic membrane (b 2/3, g and h, arrowheads,10 nm diameter gold particles). ". Experimental description: - "For Fig. 7(a) and Fig. 8(a and b) 34-day-old male Sprague-Dawley rats were anesthetized..."
Gene products: Arfgef2

Annotated activities:
1. activity of Arfgef2 [PMID 15198677]
   occurs in: presynapse (part of glutamatergic synapse (part of hippocampal formation)) [PMID 15198677]
2. activity of Arfgef2 [PMID 15198677]
   occurs in: presynapse (part of GABA-ergic synapse (part of hippocampal formation)) [PMID 15198677]